CellML model: A mathematical model of fatigue in skeletal muscle force contraction

Publication: PMID 18080210

This cellML model is known to run in OpenCell, JSIM and COR to recreate the published results. The units have been checked in COR and they are consistent in as much as they are known to be equivalent. This particular version of the CellML model represents fast twitch muscle.
Abstract: The ability for muscle to repeatedly generate force is limited by fatigue. The cellular mechanisms behind muscle fatigue are complex and potentially include breakdown at many points along the excitation
The original paper reference is cited below:
A mathematical model of fatigue in skeletal muscle force contraction, Paul R. Shorten, Paul OJournal of Muscle Research and Cell Motility, 28, 293-313. PubMed ID: 18080210

Component wal_environment
  values: C_m = 1 microF per cm2, gam = 4.8, R_a = 150 ohm cm2, tsi = 1e-06 centi metre, tsi2 = 0.0025 centi metre, tsi3 = 0.0005 centi metre, FF = 96485 C per mol, tau_K = 350 millisecond, tau_Na = 350 millisecond, f_T = 0.0032, tau_K2 = 21875 millisecond, tau_K3 = 21875 millisecond, tau_Na2 = 21875 millisecond, I_K_rest = 1.02 microA per cm2, I_Na_rest = -1.29 microA per cm2, alpha_h_bar = 0.0081 per millisecond, alpha_m_bar = 0.288 per millisecond per millivolt, alpha_n_bar = 0.0131 per millisecond per millivolt, beta_h_bar = 4.38 per millisecond, beta_m_bar = 1.38 per millisecond, beta_n_bar = 0.067 per millisecond, V_m = -46 millivolt, V_n = -40 millivolt, V_h = -45 millivolt, V_a = 70 millivolt, V_S_inf = -78 millivolt, V_h_K_inf = -40 millivolt, A_a = 150 millivolt, A_S_inf = 5.8 millivolt, A_h_K_inf = 7.5 millivolt, K_alpha_h = 14.7 millivolt, K_beta_h = 9 millivolt, K_alpha_m = 10 millivolt, K_alpha_n = 7 millivolt, K_beta_m = 18 millivolt, K_beta_n = 40 millivolt, RR = 8314.41 milliJ per degreeK per mol, TT = 293 degreeK, g_Cl_bar = 19.65 milliS per cm2, g_K_bar = 64.8 milliS per cm2, g_Na_bar = 804 milliS per cm2, G_K = 11.1 milliS per cm2, del = 0.4, K_K = 950 milliM2, K_S = 1 milliM2, K_m_K = 1 milliM, K_m_Na = 13 milliM, S_i = 10 milliM, J_NaK_bar = 0.00175 micro mol per cm2 per second, V_tau = 90 millivolt, vS = -79.0006 millivolt, vT = -79.0006 millivolt, K_t = 10.5759 milliM, K_i = 150.69 milliM, K_e = 6.87573 milliM, K_b = 6.87573 milliM, Na_i = 9.75389 milliM, Na_t = 142.892 milliM, Na_e = 147.572 milliM, eta_Cl = 0.1, eta_IR = 1, eta_DR = 0.45, eta_Na = 0.1, eta_NaK = 0.1, stim_start = 0 millisecond, stim_end = 1e+08 millisecond, stim_period = 10000 millisecond, stim_duration = 0.5 millisecond, stim_amplitude = 150 microA per cm2
  I_T = 1000 / 1 * (vS - vT) / R_a
  d(vS)/dtime = (-(I_ionic_s + I_T)) / C_m
  d(vT)/dtime = (-(I_ionic_t - I_T / gam)) / C_m
  I_ionic_s = I_Cl + I_IR + I_DR + I_Na + I_NaK + I_Ca + I_bCa + I_NaCa + I_pCa + -I_HH
  I_ionic_t = I_Cl_t + I_IR_t + I_DR_t + I_Na_t + I_NaK_t + I_Ca_t + I_bCa_t + I_NaCa_t + I_pCa_t
  d(K_i)/dtime = 1 * ((-f_T) * (I_IR_t + I_DR_t + I_K_rest + (-2) * I_NaK_t) / (1000 / 1 * FF * tsi) - (I_IR + I_DR + I_K_rest + (-2) * I_NaK) / (1000 / 1 * FF * tsi2))
  d(K_t)/dtime = 1 * ((I_IR_t + I_DR_t + I_K_rest + (-2) * I_NaK_t) / (1000 / 1 * FF * tsi) - (K_t - K_e) / tau_K)
  d(K_e)/dtime = 1 * ((I_IR + I_DR + I_K_rest + (-2) * I_NaK) / (1000 / 1 * FF * tsi3) + (K_t - K_e) / tau_K2 + (K_b - K_e) / tau_K3)
  d(Na_i)/dtime = (-f_T) * (I_Na_t + I_Na_rest + 3 * I_NaK_t) / (1000 / 1 * FF * tsi) - (I_Na + I_Na_rest + 3 * I_NaK) / (1000 / 1 * FF * tsi2)
  d(Na_t)/dtime = (I_Na_t + I_Na_rest + 3 * I_NaK_t) / (1000 / 1 * FF * tsi) - (Na_t - Na_e) / tau_Na
  d(Na_e)/dtime = (I_Na + I_Na_rest + 3 * I_NaK) / (1000 / 1 * FF * tsi3) + (Na_t - Na_e) / tau_Na2
  E_K = RR * TT / FF * ln(K_e / K_i)
  E_K_t = RR * TT / FF * ln(K_t / K_i)
  Cl_i = 156.5 / (5 + exp((-FF) * E_K / (RR * TT)))
  Cl_o = 156.5 - 5 * Cl_i
  Cl_i_t = 156.5 / (5 + exp((-FF) * E_K_t / (RR * TT)))
  Cl_o_t = 156.5 - 5 * Cl_i_t
  J_K = vS * (K_i - K_e * exp((-1) * FF * vS / (RR * TT))) / (1 - exp((-1) * FF * vS / (RR * TT)))
  J_K_t = vT * (K_i - K_t * exp((-1) * FF * vT / (RR * TT))) / (1 - exp((-1) * FF * vT / (RR * TT)))
  I_HH = {stim_amplitude if time >= stim_start and time <= stim_end and time - stim_start - floor((time - stim_start) / stim_period) * stim_period <= stim_duration; otherwise 0}
Component sarco_Cl_channel
  a = 1 / (1 + exp((vS - V_a) / A_a))
  J_Cl = vS * (Cl_i - Cl_o * exp(FF * vS / (RR * TT))) / (1 - exp(FF * vS / (RR * TT)))
  g_Cl = g_Cl_bar * a^4
  I_Cl = g_Cl * J_Cl / 45
Component sarco_IR_channel
  K_R = K_e * exp((-del) * E_K * FF / (RR * TT))
  g_IR_bar = G_K * K_R^2 / (K_K + K_R^2)
  y = 1 - (1 + K_S * (1 + K_R^2 / K_K) / (S_i^2 * exp(2 * (1 - del) * vS * FF / (RR * TT))))^(-1)
  g_IR = g_IR_bar * y
  Piecewise_Val = {1 if J_K > 0; otherwise 0}
  I_IR = g_IR * Piecewise_Val * J_K / 50
Component sarco_DR_channel
  values: n = 0.0108657, h_K = 0.993341
  alpha_n = alpha_n_bar * (vS - V_n) / (1 - exp((-(vS - V_n)) / K_alpha_n))
  beta_n = beta_n_bar * exp((-(vS - V_n)) / K_beta_n)
  h_K_inf = 1 / (1 + exp((vS - V_h_K_inf) / A_h_K_inf))
  tau_h_K = 1000 * exp((-(vS + 40)) / 25.75)
  d(n)/dtime = alpha_n * (1 - n) - beta_n * n
  d(h_K)/dtime = (h_K_inf - h_K) / tau_h_K
  g_DR = g_K_bar * n^4 * h_K
  I_DR = g_DR * J_K / 50
Component sarco_Na_channel
  values: m = 0.0404575, h = 0.455242, S = 0.540748
  alpha_h = alpha_h_bar * exp((-(vS - V_h)) / K_alpha_h)
  beta_h = beta_h_bar / (1 + exp((-(vS - V_h)) / K_beta_h))
  alpha_m = alpha_m_bar * (vS - V_m) / (1 - exp((-(vS - V_m)) / K_alpha_m))
  beta_m = beta_m_bar * exp((-(vS - V_m)) / K_beta_m)
  S_inf = 1 / (1 + exp((vS - V_S_inf) / A_S_inf))
  tau_S = 8571 / (0.2 + 5.65 * ((vS + V_tau) / 100)^2)
  J_Na = vS * (Na_i - Na_e * exp((-1) * FF * vS / (RR * TT))) / (1 - exp((-1) * FF * vS / (RR * TT)))
  d(m)/dtime = alpha_m * (1 - m) - beta_m * m
  d(h)/dtime = alpha_h * (1 - h) - beta_h * h
  d(S)/dtime = (S_inf - S) / tau_S
  g_Na = g_Na_bar * m^3 * h * S
  I_Na = g_Na * J_Na / 75
Component sarco_NaK_channel
  sig = 1 / 7 * (exp(Na_e / 67.3) - 1)
  f1 = (1 + 0.12 * exp((-0.1) * vS * FF / (RR * TT)) + 0.04 * sig * exp((-vS) * FF / (RR * TT)))^(-1)
  I_NaK_bar = FF * J_NaK_bar / ((1 + K_m_K / K_e)^2 * (1 + K_m_Na / Na_i)^3)
  I_NaK = I_NaK_bar * f1
Component sarco_Ca_channel
  values: g_Ca0 = 0.05 milliS per cm2, E_Ca = 50 millivolt, d = 0.00804834, S = 70 millivolt
  d_infinity = 1 / (1 + exp((-24.6 - vS) / 11.3))
  tau_d = 80 * 1 / cosh((-0.031) * (vS + 37.1))
  alpha_d = d_infinity / tau_d
  beta_d = (1 - d_infinity) / tau_d
  d(d)/dtime = alpha_d * (1 - d) - beta_d * d
  f_inf = 1 / (1 + exp((vS + S) / 7))
  g_Ca = 1.25 * g_Ca0 * vS * 1 / (exp(0.117 * vS) - 1)
  I_Ca = g_Ca * d^2 * f_inf * (vS - E_Ca)
Component sarco_Ca_background
  values: g_bca = 0 milliS per cm2
  I_bCa = g_bca * (vS - E_Ca)
Component sarco_Na_Ca_exchanger
  values: k_NaCa = 1e-05 microA per cm2, n_NaCa = 3, d_NaCa = 0, gamma = 0.2, Ca_o = 2 milliM
  I_NaCa = k_NaCa * (exp(gamma * (n_NaCa - 2) * vS * FF / (RR * TT)) * Na_i^n_NaCa * Ca_o - exp((gamma - 1) * (n_NaCa - 2) * vS * FF / (RR * TT)) * Na_e^n_NaCa * Ca_2 / 1000) / ((1 + d_NaCa * (Ca_2 / 1000 * Na_e^n_NaCa + Ca_o * Na_i^n_NaCa)) * (1 + Ca_2 / (1000 * 0.0069)))
Component sarco_Ca_pump
  values: i_CaP_max = 0.009509 microA per cm2, k_CaP = 0.0002 milliM
  I_pCa = i_CaP_max * Ca_2 / 1000 / (Ca_2 / 1000 + k_CaP)
Component t_Cl_channel
  a_t = 1 / (1 + exp((vT - V_a) / A_a))
  J_Cl_t = vT * (Cl_i_t - Cl_o_t * exp(FF * vT / (RR * TT))) / (1 - exp(FF * vT / (RR * TT)))
  g_Cl_t = g_Cl_bar * a_t^4
  I_Cl_t = 0 * eta_Cl * g_Cl_t * J_Cl_t / 45
Component t_IR_channel
  K_R_t = K_t * exp((-del) * E_K_t * FF / (RR * TT))
  g_IR_bar_t = G_K * K_R_t^2 / (K_K + K_R_t^2)
  y_t = 1 - (1 + K_S * (1 + K_R_t^2 / K_K) / (S_i^2 * exp(2 * (1 - del) * vT * FF / (RR * TT))))^(-1)
  g_IR_t = g_IR_bar_t * y_t
  I_IR_t = 0 * eta_IR * g_IR_t * J_K_t / 50
Component t_DR_channel
  values: n_t = 0.0108657, h_K_t = 0.994514
  alpha_n_t = alpha_n_bar * (vT - V_n) / (1 - exp((-(vT - V_n)) / K_alpha_n))
  beta_n_t = beta_n_bar * exp((-(vT - V_n)) / K_beta_n)
  h_K_inf_t = 1 / (1 + exp((vT - V_h_K_inf) / A_h_K_inf))
  tau_h_K_t = 1 * exp((-(vT + 40)) / 25.75)
  d(n_t)/dtime = alpha_n_t * (1 - n_t) - beta_n_t * n_t
  d(h_K_t)/dtime = (h_K_inf_t - h_K_t) / tau_h_K_t
  g_DR_t = g_K_bar * n_t^4 * h_K_t
  I_DR_t = 0 * eta_DR * g_DR_t * J_K_t / 50
Component t_Na_channel
  values: m_t = 0.0404575, h_t = 0.455242, S_t = 0.541026
  alpha_h_t = alpha_h_bar * exp((-(vT - V_h)) / K_alpha_h)
  beta_h_t = beta_h_bar / (1 + exp((-(vT - V_h)) / K_beta_h))
  alpha_m_t = alpha_m_bar * (vT - V_m) / (1 - exp((-(vT - V_m)) / K_alpha_m))
  beta_m_t = beta_m_bar * exp((-(vT - V_m)) / K_beta_m)
  S_inf_t = 1 / (1 + exp((vT - V_S_inf) / A_S_inf))
  tau_S_t = 8571 / (0.2 + 5.65 * ((vT + V_tau) / 100)^2)
  J_Na_t = vT * (Na_i - Na_t * exp((-1) * FF * vT / (RR * TT))) / (1 - exp((-1) * FF * vT / (RR * TT)))
  d(m_t)/dtime = alpha_m_t * (1 - m_t) - beta_m_t * m_t
  d(h_t)/dtime = alpha_h_t * (1 - h_t) - beta_h_t * h_t
  d(S_t)/dtime = (S_inf_t - S_t) / tau_S_t
  g_Na_t = g_Na_bar * m_t^3 * h_t * S_t
  I_Na_t = 0 * eta_Na * g_Na_t * J_Na_t / 75
Component t_NaK_channel
  sig_t = 1 / 7 * (exp(Na_t / 67.3) - 1)
  f1_t = (1 + 0.12 * exp((-0.1) * vT * FF / (RR * TT)) + 0.04 * sig_t * exp((-vT) * FF / (RR * TT)))^(-1)
  I_NaK_bar_t = FF * J_NaK_bar / ((1 + K_m_K / K_t)^2 * (1 + K_m_Na / Na_i)^3)
  I_NaK_t = 0 * eta_NaK * I_NaK_bar_t * f1_t
Component t_Ca_channel
  values: g_Ca0_t = 0.05 milliS per cm2, E_Ca = 50 millivolt, d_t = 0.00804834
  d_t_infinity = 1 / (1 + exp((-24.6 - vT) / 11.3))
  tau_d_t = 80 * 1 / cosh((-0.031) * (vT + 37.1))
  alpha_d_t = d_t_infinity / tau_d_t
  beta_d_t = (1 - d_t_infinity) / tau_d_t
  d(d_t)/dtime = alpha_d_t * (1 - d_t) - beta_d_t * d_t
  g_Ca_t = g_Ca0_t * vT * 1 / (exp(0.117 * vT) - 1)
  I_Ca_t = 0 * g_Ca_t * d_t^2 * (vT - E_Ca)
Component t_Ca_background
  values: g_bca_t = 0.00025 milliS per cm2
  I_bCa_t = 0 * g_bca_t * (vT - E_Ca)
Component t_Na_Ca_exchanger
  values: k_NaCa = 1e-05 microA per cm2, n_NaCa = 3, d_NaCa = 0, gamma = 0.2, Ca_o = 2 milliM
  I_NaCa_t = 0 * k_NaCa * (exp(gamma * (n_NaCa - 2) * vT * FF / (RR * TT)) * Na_i^n_NaCa * Ca_o - exp((gamma - 1) * (n_NaCa - 2) * vT * FF / (RR * TT)) * Na_e^n_NaCa * Ca_1 / 1000) / ((1 + d_NaCa * (Ca_1 / 1000 * Na_e^n_NaCa + Ca_o * Na_i^n_NaCa)) * (1 + Ca_1 / (1000 * 0.0069)))
Component t_Ca_pump
  values: i_CaP_max = 0.009509 microA per cm2, k_CaP = 0.0002 milliM
  I_pCa_t = 0 * i_CaP_max * Ca_1 / 1000 / (Ca_1 / 1000 + k_CaP)
Component sternrios
  values: O_0 = 1.7247e-06, O_1 = 6.50397e-06, O_2 = 9.19759e-06, O_3 = 5.78079e-06, O_4 = 1.36248e-06, k_L = 0.002 per millisecond, k_Lm = 1000 per millisecond, f = 0.2, alpha1 = 0.2 per millisecond, K = 4.5 millivolt, Vbar = -20 millivolt, C_0 = 0.862351, C_1 = 0.130079, C_2 = 0.00735807, C_3 = 0.000184985, C_4 = 1.74398e-06
  k_C = 0.5 * alpha1 * exp((vT - Vbar) / (8 * K))
  k_Cm = 0.5 * alpha1 * exp((Vbar - vT) / (8 * K))
  d(C_0)/dtime = (-k_L) * C_0 + k_Lm * O_0 + (-4) * k_C * C_0 + k_Cm * C_1
  d(O_0)/dtime = k_L * C_0 + (-k_Lm) * O_0 + (-4) * k_C * O_0 / f + f * k_Cm * O_1
  d(C_1)/dtime = 4 * k_C * C_0 + (-k_Cm) * C_1 + (-k_L) * C_1 / f + f * k_Lm * O_1 + (-3) * k_C * C_1 + 2 * k_Cm * C_2
  d(O_1)/dtime = k_L * C_1 / f + (-k_Lm) * f * O_1 + 4 * k_C * O_0 / f + (-f) * k_Cm * O_1 + (-3) * k_C * O_1 / f + 2 * f * k_Cm * O_2
  d(C_2)/dtime = 3 * k_C * C_1 + (-2) * k_Cm * C_2 + (-k_L) * C_2 / f^2 + f^2 * k_Lm * O_2 + (-2) * k_C * C_2 + 3 * k_Cm * C_3
  d(O_2)/dtime = 3 * k_C * O_1 / f + (-2) * f * k_Cm * O_2 + k_L * C_2 / f^2 + (-k_Lm) * f^2 * O_2 + (-2) * k_C * O_2 / f + 3 * f * k_Cm * O_3
  d(C_3)/dtime = 2 * k_C * C_2 + (-3) * k_Cm * C_3 + (-k_L) * C_3 / f^3 + k_Lm * f^3 * O_3 + (-k_C) * C_3 + 4 * k_Cm * C_4
  d(O_3)/dtime = k_L * C_3 / f^3 + (-k_Lm) * f^3 * O_3 + 2 * k_C * O_2 / f + (-3) * k_Cm * f * O_3 + (-k_C) * O_3 / f + 4 * f * k_Cm * O_4
  d(C_4)/dtime = k_C * C_3 + (-4) * k_Cm * C_4 + (-k_L) * C_4 / f^4 + k_Lm * f^4 * O_4
  d(O_4)/dtime = k_C * O_3 / f + (-4) * f * k_Cm * O_4 + k_L * C_4 / f^4 + (-k_Lm) * f^4 * O_4
Component razumova
  values: nu_SR = 4.875 micromolar per millisecond micrometre3, K_SR = 1 micromolar, L_e = 2e-05 micrometre3 per millisecond, tau_R = 0.75 micrometre3 per millisecond, tau_SR_R = 0.75 micrometre3 per millisecond, L_x = 1.1 micrometre, R_R = 0.5 micrometre, SR_fract = 0.05, k_T_on = 0.04425 per micromolar per millisecond, k_T_off = 0.115 per millisecond, T_tot = 140 micromolar, k_P_on = 0.0417 per micromolar per millisecond, k_P_off = 0.0005 per millisecond, P_tot = 1500 micromolar, k_Mg_on = 3.3e-05 per micromolar per millisecond, k_Mg_off = 0.003 per millisecond, k_Cs_on = 4e-06 per micromolar per millisecond, k_Cs_off = 0.005 per millisecond, Cs_tot = 31000 micromolar, k_CATP_on = 0.15 per micromolar per millisecond, k_CATP_off = 30 per millisecond, k_MATP_on = 0.0015 per micromolar per millisecond, k_MATP_off = 0.15 per millisecond, tau_ATP = 0.375 micrometre3 per millisecond, tau_Mg = 1.5 micrometre3 per millisecond, k_0_on = 0 per millisecond, k_0_off = 0.15 per millisecond, k_Ca_on = 0.15 per millisecond, k_Ca_off = 0.05 per millisecond, f_o = 1.5 per millisecond, f_p = 15 per millisecond, h_o = 0.24 per millisecond, h_p = 0.18 per millisecond, g_o = 0.12 per millisecond, b_p = 2.867e-05 per millisecond, k_p = 3.62e-06 micrometre3 per millisecond, A_p = 1 per milliM3 per millisecond, B_p = 0.0001 per milliM2 per millisecond, PP = 6 milliM2, Ca_1 = 0.313818 micromolar, Ca_SR1 = 201.459 micromolar, Ca_2 = 0.0717221 micromolar, Ca_SR2 = 201.889 micromolar, Ca_T_2 = 3.7354 micromolar, Ca_P1 = 1053.78 micromolar, Ca_P2 = 525.832 micromolar, Mg_P1 = 405.955 micromolar, Mg_P2 = 886.273 micromolar, Ca_Cs1 = 4302.68 micromolar, Ca_Cs2 = 4310.58 micromolar, Ca_ATP1 = 0.662944 micromolar, Ca_ATP2 = 0.287943 micromolar, Mg_ATP1 = 7212.85 micromolar, Mg_ATP2 = 7212.86 micromolar, ATP1 = 786.491 micromolar, ATP2 = 786.855 micromolar, Mg1 = 916.676 micromolar, Mg2 = 916.673 micromolar, Ca_CaT2 = 0.0540922 micromolar, D_0 = 0.0161081 micromolar, D_1 = 0.0214551 micromolar, D_2 = 0.0495875 micromolar, A_1 = 0.00492722 micromolar, A_2 = 0.00394178 micromolar, P = 0.0166815 milliM, P_SR = 0.0167117 milliM, P_C_SR = 4.74748e-320 milliM, i2 = 300 micrometre3 per millisecond
  V_o = 0.95 * L_x * pi * R_R^2
  V_1 = 0.01 * V_o
  V_2 = 0.99 * V_o
  V_SR = SR_fract * L_x * pi * R_R^2
  V_SR1 = 0.01 * V_SR
  V_SR2 = 0.99 * V_SR
  T_0 = T_tot + -Ca_T_2 + -Ca_CaT2 + -D_0 + -D_1 + -D_2 + -A_1 + -A_2
  d(Ca_1)/dtime = i2 * (O_0 + O_1 + O_2 + O_3 + O_4) * (Ca_SR1 - Ca_1) / V_1 - nu_SR * Ca_1 / (Ca_1 + K_SR) / V_1 + L_e * (Ca_SR1 - Ca_1) / V_1 + (-tau_R) * (Ca_1 - Ca_2) / V_1 + -(k_P_on * Ca_1 * (P_tot + -Ca_P1 + -Mg_P1) + (-k_P_off) * Ca_P1) + -(k_CATP_on * Ca_1 * ATP1 + (-k_CATP_off) * Ca_ATP1) + (I_Ca_t + I_bCa_t + I_pCa_t + (-2) * I_NaCa_t) / (FF * tsi)
  d(Ca_SR1)/dtime = (-i2) * (O_0 + O_1 + O_2 + O_3 + O_4) * (Ca_SR1 - Ca_1) / V_SR1 + nu_SR * Ca_1 / (Ca_1 + K_SR) / V_SR1 + (-L_e) * (Ca_SR1 - Ca_1) / V_SR1 + (-tau_SR_R) * (Ca_SR1 - Ca_SR2) / V_SR1 + -(k_Cs_on * Ca_SR1 * (Cs_tot - Ca_Cs1) + (-k_Cs_off) * Ca_Cs1)
  d(Ca_2)/dtime = (-nu_SR) * Ca_2 / (Ca_2 + K_SR) / V_2 + L_e * (Ca_SR2 + -Ca_2) / V_2 + tau_R * (Ca_1 - Ca_2) / V_2 + -(k_T_on * Ca_2 * T_0 + (-k_T_off) * Ca_T_2 + k_T_on * Ca_2 * Ca_T_2 + (-k_T_off) * Ca_CaT2 + k_T_on * Ca_2 * D_0 + (-k_T_off) * D_1 + k_T_on * Ca_2 * D_1 + (-k_T_off) * D_2) + -(k_P_on * Ca_2 * (P_tot + -Ca_P2 + -Mg_P2) + (-k_P_off) * Ca_P2) + -(k_CATP_on * Ca_2 * ATP2 + (-k_CATP_off) * Ca_ATP2) + (-f_T) * (I_Ca_t + I_bCa_t + I_pCa_t + (-2) * I_NaCa_t) / (FF * tsi) - (I_Ca + I_bCa + I_pCa + (-2) * I_NaCa) / (FF * tsi2)
  Piecewise_Val_1 = {1 if P_SR * 0.001 / 1 * Ca_SR2 - PP > 0; otherwise 0}
  Piecewise_Val_2 = {1 if PP - P_SR * 0.001 / 1 * Ca_SR2 > 0; otherwise 0}
  d(Ca_SR2)/dtime = nu_SR * Ca_2 / (Ca_2 + K_SR) / V_SR2 + (-L_e) * (Ca_SR2 + -Ca_2) / V_SR2 + tau_SR_R * (Ca_SR1 + -Ca_SR2) / V_SR2 + -(k_Cs_on * Ca_SR2 * (Cs_tot + -Ca_Cs2) + (-k_Cs_off) * Ca_Cs2) - 1000 / 1 * (A_p * (P_SR * 0.001 / 1 * Ca_SR2 - PP) * Piecewise_Val_1 * 0.001 / 1 * P_SR * Ca_SR2 - B_p * P_C_SR * (PP - P_SR * 0.001 / 1 * Ca_SR2) * Piecewise_Val_2)
  d(Ca_T_2)/dtime = k_T_on * Ca_2 * T_0 + (-k_T_off) * Ca_T_2 + (-k_T_on) * Ca_2 * Ca_T_2 + k_T_off * Ca_CaT2 + (-k_0_on) * Ca_T_2 + k_0_off * D_1
  d(Ca_P1)/dtime = k_P_on * Ca_1 * (P_tot + -Ca_P1 + -Mg_P1) + (-k_P_off) * Ca_P1
  d(Ca_P2)/dtime = k_P_on * Ca_2 * (P_tot + -Ca_P2 + -Mg_P2) + (-k_P_off) * Ca_P2
  d(Mg_P1)/dtime = k_Mg_on * (P_tot + -Ca_P1 + -Mg_P1) * Mg1 + (-k_Mg_off) * Mg_P1
  d(Mg_P2)/dtime = k_Mg_on * (P_tot + -Ca_P2 + -Mg_P2) * Mg2 + (-k_Mg_off) * Mg_P2
  d(Ca_Cs1)/dtime = k_Cs_on * Ca_SR1 * (Cs_tot + -Ca_Cs1) + (-k_Cs_off) * Ca_Cs1
  d(Ca_Cs2)/dtime = k_Cs_on * Ca_SR2 * (Cs_tot + -Ca_Cs2) + (-k_Cs_off) * Ca_Cs2
  d(Ca_ATP1)/dtime = k_CATP_on * Ca_1 * ATP1 + (-k_CATP_off) * Ca_ATP1 + (-tau_ATP) * (Ca_ATP1 + -Ca_ATP2) / V_1
  d(Ca_ATP2)/dtime = k_CATP_on * Ca_2 * ATP2 + (-k_CATP_off) * Ca_ATP2 + tau_ATP * (Ca_ATP1 + -Ca_ATP2) / V_2
  d(Mg_ATP1)/dtime = k_MATP_on * Mg1 * ATP1 + (-k_MATP_off) * Mg_ATP1 + (-tau_ATP) * (Mg_ATP1 + -Mg_ATP2) / V_1
  d(Mg_ATP2)/dtime = k_MATP_on * Mg2 * ATP2 + (-k_MATP_off) * Mg_ATP2 + tau_ATP * (Mg_ATP1 + -Mg_ATP2) / V_2
  d(ATP1)/dtime = -(k_CATP_on * Ca_1 * ATP1 + (-k_CATP_off) * Ca_ATP1) + -(k_MATP_on * Mg1 * ATP1 + (-k_MATP_off) * Mg_ATP1) + (-tau_ATP) * (ATP1 + -ATP2) / V_1
  d(ATP2)/dtime = -(k_CATP_on * Ca_2 * ATP2 + (-k_CATP_off) * Ca_ATP2) + -(k_MATP_on * Mg2 * ATP2 + (-k_MATP_off) * Mg_ATP2) + tau_ATP * (ATP1 + -ATP2) / V_2
  d(Mg1)/dtime = -(k_Mg_on * (P_tot + -Ca_P1 + -Mg_P1) * Mg1 + (-k_Mg_off) * Mg_P1) + -(k_MATP_on * Mg1 * ATP1 + (-k_MATP_off) * Mg_ATP1) + (-tau_Mg) * (Mg1 + -Mg2) / V_1
  d(Mg2)/dtime = -(k_Mg_on * (P_tot + -Ca_P2 + -Mg_P2) * Mg2 + (-k_Mg_off) * Mg_P2) + -(k_MATP_on * Mg2 * ATP2 + (-k_MATP_off) * Mg_ATP2) + tau_Mg * (Mg1 + -Mg2) / V_2
  d(Ca_CaT2)/dtime = k_T_on * Ca_2 * Ca_T_2 + (-k_T_off) * Ca_CaT2 + (-k_Ca_on) * Ca_CaT2 + k_Ca_off * D_2
  d(D_0)/dtime = (-k_T_on) * Ca_2 * D_0 + k_T_off * D_1 + k_0_on * T_0 + (-k_0_off) * D_0
  d(D_1)/dtime = k_T_on * Ca_2 * D_0 + (-k_T_off) * D_1 + k_0_on * Ca_T_2 + (-k_0_off) * D_1 + (-k_T_on) * Ca_2 * D_1 + k_T_off * D_2
  d(D_2)/dtime = k_T_on * Ca_2 * D_1 + (-k_T_off) * D_2 + k_Ca_on * Ca_CaT2 + (-k_Ca_off) * D_2 + (-f_o) * D_2 + f_p * A_1 + g_o * A_2
  d(A_1)/dtime = f_o * D_2 + (-f_p) * A_1 + h_p * A_2 + (-h_o) * A_1
  d(A_2)/dtime = (-h_p) * A_2 + h_o * A_1 + (-g_o) * A_2
  d(P)/dtime = 0.001 / 1 * (h_o * A_1 - h_p * A_2) + (-1) * b_p * P + (-1) * k_p * (P - P_SR) / V_2
  d(P_SR)/dtime = k_p * (P - P_SR) / V_SR2 - 1 * (A_p * (P_SR * 0.001 / 1 * Ca_SR2 - PP) * Piecewise_Val_1 * 0.001 / 1 * P_SR * Ca_SR2 - B_p * P_C_SR * (PP - P_SR * 0.001 / 1 * Ca_SR2) * Piecewise_Val_2)
  d(P_C_SR)/dtime = 1 * (A_p * (P_SR * 0.001 / 1 * Ca_SR2 - PP) * Piecewise_Val_1 * 0.001 / 1 * P_SR * Ca_SR2 - B_p * P_C_SR * (PP - P_SR * 0.001 / 1 * Ca_SR2) * Piecewise_Val_2)